Gluconeogenesis in Burkholderia orbicola (strain AU 1054)

Class: Carbohydrate biosynthesis

Member: Fructose-1,6-bisphosphatase class 1, gene fbp (Bcen_0535), UniProt Q1BY59, EC 3.1.3.11
  beta-D-fructose 1,6-bisphosphate + H2O = beta-D-fructose 6-phosphate + phosphate [RHEA:11064]
  Cofactors: Mg(2+)
  Location: Cytoplasm
  Evidence for the pathway: by sequence model
Member: Glucose-6-phosphate isomerase, gene pgi (Bcen_6162), UniProt Q1BH79, EC 5.3.1.9
  alpha-D-glucose 6-phosphate = beta-D-fructose 6-phosphate [RHEA:11816]
  Location: Cytoplasm
  Function: Catalyzes the reversible isomerization of glucose-6-phosphate to fructose-6-phosphate.
  Evidence for the pathway: by sequence model
